Pathway: peptidoglycan biosynthesis
Organism: Streptococcus pyogenes serotype M1

Class: Cell wall biogenesis

Member: D-alanine--D-alanine ligase, gene ddl (SPy_1421), UniProt Q99Z34, EC 6.3.2.4
  2 D-alanine + ATP = D-alanyl-D-alanine + ADP + phosphate + H(+) [RHEA:11224]
  Cofactors: Mg(2+), Mn(2+)
  Location: Cytoplasm
  Function: Cell wall formation.
  Evidence for the pathway: by sequence model
Member: Phospho-N-acetylmuramoyl-pentapeptide-transferase, gene mraY (SPy_1662), UniProt Q99YK2, EC 2.7.8.13
  UDP-N-acetyl-alpha-D-muramoyl-L-alanyl-gamma-D-glutamyl-L-lysyl-D-alanyl-D-alanine + di-trans,octa-cis-undecaprenyl phosphate = Mur2Ac(oyl-L-Ala-gamma-D-Glu-L-Lys-D-Ala-D-Ala)-di-trans,octa-cis-undecaprenyl diphosphate + UMP [RHEA:21920]
  Cofactors: Mg(2+)
  Location: Cell membrane; Multi-pass membrane protein
  Function: Catalyzes the initial step of the lipid cycle reactions in the biosynthesis of the cell wall peptidoglycan: transfers peptidoglycan precursor phospho-MurNAc-pentapeptide from UDP-MurNAc-pentapeptide onto the lipid carrier undecaprenyl phosphate, yielding undecaprenyl-pyrophosphoryl-MurNAc-pentapeptide, known as lipid I.
  Evidence for the pathway: by sequence model
Member: UDP-N-acetylglucosamine 1-carboxyvinyltransferase 1, gene murA1 (SPy_0763), UniProt P65458, EC 2.5.1.7
  phosphoenolpyruvate + UDP-N-acetyl-alpha-D-glucosamine = UDP-N-acetyl-3-O-(1-carboxyvinyl)-alpha-D-glucosamine + phosphate [RHEA:18681]
  Location: Cytoplasm
  Evidence for the pathway: by sequence model
Member: UDP-N-acetylglucosamine 1-carboxyvinyltransferase 2, gene murA2 (SPy_1358), UniProt Q99Z78, EC 2.5.1.7
  phosphoenolpyruvate + UDP-N-acetyl-alpha-D-glucosamine = UDP-N-acetyl-3-O-(1-carboxyvinyl)-alpha-D-glucosamine + phosphate [RHEA:18681]
  Location: Cytoplasm
  Evidence for the pathway: by sequence model
Member: UDP-N-acetylenolpyruvoylglucosamine reductase, gene murB (SPy_1101), UniProt Q99ZS9, EC 1.3.1.98
  UDP-N-acetyl-alpha-D-muramate + NADP(+) = UDP-N-acetyl-3-O-(1-carboxyvinyl)-alpha-D-glucosamine + NADPH + H(+) [RHEA:12248]
  Cofactors: FAD
  Location: Cytoplasm
  Function: Cell wall formation.
  Evidence for the pathway: by sequence model
Member: UDP-N-acetylmuramate--L-alanine ligase, gene murC (SPy_0345), UniProt Q9A1C7, EC 6.3.2.8
  UDP-N-acetyl-alpha-D-muramate + L-alanine + ATP = UDP-N-acetyl-alpha-D-muramoyl-L-alanine + ADP + phosphate + H(+) [RHEA:23372]
  Location: Cytoplasm
  Function: Cell wall formation.
  Evidence for the pathway: by sequence model
Member: UDP-N-acetylmuramoylalanine--D-glutamate ligase, gene murD (SPy_1525), UniProt P0C0D8, EC 6.3.2.9
  UDP-N-acetyl-alpha-D-muramoyl-L-alanine + D-glutamate + ATP = UDP-N-acetyl-alpha-D-muramoyl-L-alanyl-D-glutamate + ADP + phosphate + H(+) [RHEA:16429]
  Location: Cytoplasm
Member: UDP-N-acetylmuramoyl-L-alanyl-D-glutamate--L-lysine ligase, gene murE (SPy_0388), UniProt Q9A196, EC 6.3.2.7
  UDP-N-acetyl-alpha-D-muramoyl-L-alanyl-D-glutamate + L-lysine + ATP = UDP-N-acetyl-alpha-D-muramoyl-L-alanyl-gamma-D-glutamyl-L-lysine + ADP + phosphate + H(+) [RHEA:17969]
  Location: Cytoplasm
Member: UDP-N-acetylglucosamine--N-acetylmuramyl-(pentapeptide) pyrophosphoryl-undecaprenol N-acetylglucosamine transferase, gene murG (SPy_1524), UniProt P65483, EC 2.4.1.227
  Mur2Ac(oyl-L-Ala-gamma-D-Glu-L-Lys-D-Ala-D-Ala)-di-trans,octa-cis-undecaprenyl diphosphate + UDP-N-acetyl-alpha-D-glucosamine = beta-D-GlcNAc-(1->4)-Mur2Ac(oyl-L-Ala-gamma-D-Glu-L-Lys-D-Ala-D-Ala)-di-trans,octa-cis-undecaprenyl diphosphate + UDP + H(+) [RHEA:23192]
  Location: Cell membrane; Peripheral membrane protein; Cytoplasmic side
  Evidence for the pathway: by sequence model
Member: Glutamate racemase, gene murI (SPy_0361), UniProt Q9A1B7, EC 5.1.1.3
  L-glutamate = D-glutamate [RHEA:12813] PMID:17658548
  Function: Provides the (R)-glutamate required for cell wall biosynthesis.
  Evidence for the pathway: by sequence model
